A drug

## Properties
  Formula: C15H25N3O. (CH4SO3)2
  Exact mass: 455.1760
  Mol weight: 455.59

## Efficacy
  Stimulant (central)

## Diseases
  Attention deficit hyperactivity disorder
  Binge eating disorder

## Targets
  SLC6A2 (NAT1)
  SLC6A3 (DAT1)

## Pathways of the targets
  Synaptic vesicle cycle (hsa04721)
  Dopaminergic synapse (hsa04728)

This drug is Lisdexamfetamine dimesylate (USAN).
KEGG drug D04747
Also called: Lisdexamfetamine mesilate (JAN); Vyvanse (TN); Elvanse (TN)

## Classification
  Anatomical Therapeutic Chemical (ATC) classification > N NERVOUS SYSTEM > N06 PSYCHOANALEPTICS > N06B PSYCHOSTIMULANTS, AGENTS USED FOR ADHD AND NOOTROPICS > N06BA Centrally acting sympathomimetics > N06BA12 Lisdexamfetamine
  USP drug classification > Central Nervous System Agents > Attention Deficit Hyperactivity Disorder Agents, Amphetamines > Lisdexamfetamine
  Therapeutic category of drugs in Japan > 1  Agents affecting nervous system and sensory organs > 11  Agents affecting central nervous system > 117  Psychotropics > 1179  Others
  Target-based classification of drugs > Transporters > Solute carrier family > SLC6 > SLC6A2 (NAT1)
  Target-based classification of drugs > Transporters > Solute carrier family > SLC6 > SLC6A3 (DAT1)
  New drug approvals in the USA [br08319.html] > New molecular entities and new therapeutic biological products
  New drug approvals in Japan [br08318.html] > Drugs with new active ingredients
  New drug approvals in the USA, Europe and Japan [br08328.html] > Approval dates by FDA, EMA and PMDA

## Comment
  Treatment of attention deficit hyperactivity disorder (ADHD)
  Active form of prodrug: Dextroamphetamine
  Therapeutic category: 1179
  ATC code: N06BA12
  Chemical structure group: DG00973
  Product (DG00973): D04747<JP/US>

## Cross-references
  CAS: 608137-33-3
  PubChem: 47206566
  LigandBox: D04747
